a 1-phosphatidyl-1D-myo-inositol (Homo sapiens): relations recorded in HumanCyc
Pathway Commons derived these pairs by rule from the database's reactions. Any PMIDs belong to those reactions, and may not test the pair.

a 1-phosphatidyl-1D-myo-inositol is used to produce 6-(N-acetyl-alpha-D-glucosaminyl)-1-phosphatidyl-1D-myo-inositol; UDP(3-); a 2-lysophosphatidyl-D-myo-inositol; carboxylic acid anion.
a 1-phosphatidyl-1D-myo-inositol reacts with UDP-N-acetyl-alpha-D-glucosamine(2-).